Curated chemical-gene interactions, Comparative Toxicogenomics Database
Organism: Homo sapiens

The compound binds to protein:
- ESR1, ESR2 (PMID 31836225)

The compound results in increased expression of protein:
- ESR1, GPER1 (PMID 27880919)

The compound results in increased phosphorylation of protein:
- MAPK1, MAPK3 (PMID 27880919)

The compound results in decreased activity of protein:
- HSD11B2 (PMID 36871355)

Interactions in context:
- 4-(6-bromo-1,3-benzodioxol-5-yl)-3a,4,5,9b-3H-cyclopenta(c)quinoline inhibits the reaction [the compound results in increased expression of ESR1 protein] (PMID 27880919)
- Fulvestrant inhibits the reaction [the compound results in increased expression of ESR1 protein] (PMID 27880919)
- 4-(6-bromo-1,3-benzodioxol-5-yl)-3a,4,5,9b-3H-cyclopenta(c)quinoline inhibits the reaction [the compound results in increased expression of GPER1 protein] (PMID 27880919)
- Fulvestrant inhibits the reaction [the compound results in increased expression of GPER1 protein] (PMID 27880919)
- 4-(6-bromo-1,3-benzodioxol-5-yl)-3a,4,5,9b-3H-cyclopenta(c)quinoline inhibits the reaction [the compound results in increased phosphorylation of MAPK1 protein] (PMID 27880919)
- Fulvestrant inhibits the reaction [the compound results in increased phosphorylation of MAPK1 protein] (PMID 27880919)
- U 0126 inhibits the reaction [the compound results in increased phosphorylation of MAPK1 protein] (PMID 27880919)
- Wortmannin inhibits the reaction [the compound results in increased phosphorylation of MAPK1 protein] (PMID 27880919)
- 4-(6-bromo-1,3-benzodioxol-5-yl)-3a,4,5,9b-3H-cyclopenta(c)quinoline inhibits the reaction [the compound results in increased phosphorylation of MAPK3 protein] (PMID 27880919)
- Fulvestrant inhibits the reaction [the compound results in increased phosphorylation of MAPK3 protein] (PMID 27880919)
- U 0126 inhibits the reaction [the compound results in increased phosphorylation of MAPK3 protein] (PMID 27880919)
- Wortmannin inhibits the reaction [the compound results in increased phosphorylation of MAPK3 protein] (PMID 27880919)

Effects on cell and tissue processes:
- 4-(6-bromo-1,3-benzodioxol-5-yl)-3a,4,5,9b-3H-cyclopenta(c)quinoline inhibits the reaction [the compound results in increased activation of protein kinase B activity], in MCF-7 Cells (PMID 27880919)
- the compound results in increased activation of protein kinase B activity, in MCF-7 Cells (PMID 27880919)
- Fulvestrant inhibits the reaction [the compound results in increased activation of protein kinase B activity], in MCF-7 Cells (PMID 27880919)
- MK 2206 inhibits the reaction [the compound results in increased activation of protein kinase B activity], in MCF-7 Cells (PMID 27880919)
- Wortmannin inhibits the reaction [the compound results in increased activation of protein kinase B activity], in MCF-7 Cells (PMID 27880919)
- the compound affects calcium ion homeostasis, in MCF-7 Cells (PMID 26916392)
- the compound affects cell population proliferation, in MCF-7 Cells (PMID 26916392)
- the compound results in increased cellular response to DNA damage stimulus, in MCF-7 Cells (PMID 26916392)
- the compound results in increased negative regulation of cell population proliferation, in Hep G2 Cells (PMID 32763284)
- 4-(6-bromo-1,3-benzodioxol-5-yl)-3a,4,5,9b-3H-cyclopenta(c)quinoline inhibits the reaction [the compound results in increased positive regulation of cell population proliferation], in MCF-7 Cells (PMID 27880919)
- the compound results in decreased positive regulation of cell population proliferation, in MCF-7 Cells (PMID 27880919)
- the compound results in increased positive regulation of cell population proliferation, in MCF-7 Cells (PMID 27880919)
- Fulvestrant inhibits the reaction [the compound results in increased positive regulation of cell population proliferation], in MCF-7 Cells (PMID 27880919)
- MK 2206 inhibits the reaction [the compound results in increased positive regulation of cell population proliferation], in MCF-7 Cells (PMID 27880919)
- U 0126 inhibits the reaction [the compound results in increased positive regulation of cell population proliferation], in MCF-7 Cells (PMID 27880919)
- Wortmannin inhibits the reaction [the compound results in increased positive regulation of cell population proliferation], in MCF-7 Cells (PMID 27880919)
- the compound results in increased positive regulation of cytosolic calcium ion concentration, in MCF-7 Cells (PMID 27880919)
- the compound results in increased positive regulation of reactive oxygen species biosynthetic process, in MCF-7 Cells (PMID 27880919)
- the compound results in increased reactive oxygen species biosynthetic process, in MCF-7 Cells (PMID 26916392)

Compound: bis(4-oxyphenyl)sulfide (MeSH C069693)
